Pathway: pentose phosphate pathway
Organism: Cricetulus griseus (Chinese hamster) (Cricetulus barabensis griseus)

Class: Carbohydrate degradation

Sub-pathway: D-glyceraldehyde 3-phosphate and beta-D-fructose 6-phosphate from D-ribose 5-phosphate and D-xylulose 5-phosphate (non-oxidative stage)
Step 2 of 3: Transaldolase, gene TALDO1, UniProt Q8VI73, EC 2.2.1.2
  D-sedoheptulose 7-phosphate + D-glyceraldehyde 3-phosphate <=> D-erythrose 4-phosphate + beta-D-fructose 6-phosphate [RHEA:17053]
  Location: Nucleus. Cytoplasm
  Function: Catalyzes the rate-limiting step of the non-oxidative phase in the pentose phosphate pathway. Catalyzes the reversible conversion of sedoheptulose-7-phosphate and D-glyceraldehyde 3-phosphate into erythrose-4-phosphate and beta-D-fructose 6-phosphate.
  Evidence for the pathway: by similarity

Sub-pathway: D-ribulose 5-phosphate from D-glucose 6-phosphate (oxidative stage)
Step 1 of 3: Glucose-6-phosphate 1-dehydrogenase, gene G6PD, UniProt O55044, EC 1.-.-.-, 1.1.1.49
  D-glucose 6-phosphate + NADP(+) => 6-phospho-D-glucono-1,5-lactone + NADPH + H(+) [RHEA:15841]
  NAADP(+) + D-glucose 6-phosphate = NAADPH + 6-phospho-D-glucono-1,5-lactone + H(+) [RHEA:86243]
  Location: Cytoplasm, cytosol. Membrane; Peripheral membrane protein
  Evidence for the pathway: by similarity
